RHEA:54536: a very long-chain fatty acid + ATP + CoA = a very long-chain fatty acyl-CoA + AMP + diphosphate

Left side:
- a very long-chain fatty acid [very long-chain fatty acid anion]: CHEBI:58950; formula CO2R, charge -1; SMILES *C(=O)[O-]
- ATP [ATP(4−)]: CHEBI:30616; formula C10H12N5O13P3, charge -4; SMILES Nc1ncnc2c1ncn2[C@@H]1O[C@H](COP(=O)([O-])OP(=O)([O-])OP(=O)([O-])[O-])[C@@H](O)[C@H]1O
- CoA [coenzyme A(4−)]: CHEBI:57287; formula C21H32N7O16P3S, charge -4; SMILES CC(C)(COP(=O)([O-])OP(=O)([O-])OC[C@H]1O[C@@H](n2cnc3c(N)ncnc32)[C@H](O)[C@@H]1OP(=O)([O-])[O-])[C@@H](O)C(=O)NCCC(=O)NCCS
Right side:
- a very long-chain fatty acyl-CoA [very long-chain fatty acyl-CoA(4−)]: CHEBI:138261; formula C22H31N7O17P3SR, charge -4; SMILES *C(=O)SCCNC(=O)CCNC(=O)[C@H](O)C(C)(C)COP(=O)([O-])OP(=O)([O-])OC[C@H]1O[C@@H](n2cnc3c(N)ncnc32)[C@H](O)[C@@H]1OP(=O)([O-])[O-]
- AMP [adenosine 5'-monophosphate(2−)]: CHEBI:456215; formula C10H12N5O7P, charge -2; SMILES Nc1ncnc2c1ncn2[C@@H]1O[C@H](COP(=O)([O-])[O-])[C@@H](O)[C@H]1O
- diphosphate [diphosphate(3−)]: CHEBI:33019; formula HO7P2, charge -3; SMILES O=P([O-])([O-])OP(=O)([O-])O
Reaction SMILES (left to right): *C(=O)[O-].NC1=NC=NC2=C1N=CN2[C@@H]1O[C@H](COP(=O)([O-])OP(=O)([O-])OP(=O)([O-])[O-])[C@@H](O)[C@H]1O.CC(C)(COP(=O)([O-])OP(=O)([O-])OC[C@H]1O[C@@H](N2C=NC3=C2N=CN=C3N)[C@H](O)[C@@H]1OP(=O)([O-])[O-])[C@@H](O)C(=O)NCCC(=O)NCCS>>*C(=O)SCCNC(=O)CCNC(=O)[C@H](O)C(C)(C)COP(=O)([O-])OP(=O)([O-])OC[C@H]1O[C@@H](N2C=NC3=C2N=CN=C3N)[C@H](O)[C@@H]1OP(=O)([O-])[O-].NC1=NC=NC2=C1N=CN2[C@@H]1O[C@H](COP(=O)([O-])[O-])[C@@H](O)[C@H]1O.O=P([O-])([O-])OP(=O)([O-])O
Status: approved, chemically balanced.
Gene Ontology function: GO:0031957 very long-chain fatty acid-CoA ligase activity
Cross-references: Reactome R-HSA-5695957.3; Reactome R-HSA-5696007.3; Reactome R-HSA-8875077.3; Reactome R-HSA-9914143.1; MetaCyc RXN-16415
Specific form of: a fatty acid + ATP + CoA = a fatty acyl-CoA + AMP + diphosphate (RHEA:38883)
General form of 10 reaction(s):
- tetracosanoate + ATP + CoA = tetracosanoyl-CoA + AMP + diphosphate (RHEA:33639)
- hexacosanoate + ATP + CoA = hexacosanoyl-CoA + AMP + diphosphate (RHEA:43748)
- (17Z)-hexacosenoate + ATP + CoA = (17Z)-hexacosenoyl-CoA + AMP + diphosphate (RHEA:83103)
- (15Z)-tetracosenoate + ATP + CoA = (15Z)-tetracosenoyl-CoA + AMP + diphosphate (RHEA:83107)
- (13Z)-docosenoate + ATP + CoA = (13Z)-docosenoyl-CoA + AMP + diphosphate (RHEA:83111)
- (11Z)-docosenoate + ATP + CoA = (11Z)-docosenoyl-CoA(4-) + AMP + diphosphate (RHEA:83403)
- triacontanoate + ATP + CoA = triacontanoyl-CoA + AMP + diphosphate (RHEA:85311)
- octacosanoate + ATP + CoA = octacosanoyl-CoA + AMP + diphosphate (RHEA:85315)
- (6Z,9Z,12Z,15Z,18Z,21Z)-tetracosahexaenoate + ATP + CoA = (6Z,9Z,12Z,15Z,18Z,21Z)-tetracosahexaenoyl-CoA + AMP + diphosphate (RHEA:87411)
- (6Z,9Z,12Z,15Z,18Z)-tetracosapentaenoate + ATP + CoA = (6Z,9Z,12Z,15Z,18Z)-tetracosapentaenoyl-CoA + AMP + diphosphate (RHEA:87679)

Enzymes curated in Swiss-Prot (20 proteins, 8 organisms):
- Homo sapiens (Human): SLC27A2, Long-chain fatty acid transport protein 2 (O14975; physiological direction left-to-right; experimental; PMID:10198260, PMID:10749848, PMID:11980911, PMID:21768100, PMID:20530735); SLC27A3, Long-chain fatty acid transport protein 3 (Q5K4L6; physiological direction left-to-right; by similarity); SLC27A4, Long-chain fatty acid transport protein 4 (Q6P1M0; physiological direction left-to-right; by similarity); SLC27A1, Long-chain fatty acid transport protein 1 (Q6PCB7; physiological direction left-to-right; by similarity); SLC27A6, Long-chain fatty acid transport protein 6 (Q9Y2P4; physiological direction left-to-right; by similarity); SLC27A5, Long-chain fatty acid transport protein 5 (Q9Y2P5; physiological direction left-to-right; experimental; PMID:10479480)
- Mus musculus (Mouse): Slc27a6, Long-chain fatty acid transport protein 6 (E9Q9W4; physiological direction left-to-right; experimental; PMID:15699031); Slc27a2, Long-chain fatty acid transport protein 2 (O35488; physiological direction left-to-right; experimental; PMID:15699031, PMID:20530735); Slc27a3, Long-chain fatty acid transport protein 3 (O88561; physiological direction left-to-right; experimental; PMID:15469937, PMID:15699031); Slc27a5, Long-chain fatty acid transport protein 5 (Q4LDG0; physiological direction left-to-right; by similarity); Slc27a1, Long-chain fatty acid transport protein 1 (Q60714; physiological direction left-to-right; experimental; PMID:15699031); Slc27a4, Long-chain fatty acid transport protein 4 (Q91VE0; physiological direction left-to-right; experimental; PMID:15699031)
- Rattus norvegicus (Rat): Slc27a2, Long-chain fatty acid transport protein 2 (P97524; physiological direction left-to-right; experimental; PMID:8939997, PMID:10640429); Slc27a1, Long-chain fatty acid transport protein 1 (P97849; physiological direction left-to-right; by similarity); Slc27a5, Long-chain fatty acid transport protein 5 (Q9ES38; physiological direction left-to-right; by similarity)
- Saccharomyces cerevisiae (strain ATCC 204508 / S288c) (Baker's yeast): FAT1, Very long-chain fatty acid transport protein (P38225; experimental; PMID:15699031)
- Bos taurus (Bovine): SLC27A1, Long-chain fatty acid transport protein 1 (Q3ZKN0; physiological direction left-to-right; by similarity)
- Cochliobolus heterostrophus (Southern corn leaf blight fungus) (Bipolaris maydis): FAT1, Very long-chain fatty acid transport protein (O42633; by similarity)
- Macaca fascicularis (Crab-eating macaque) (Cynomolgus monkey): SLC27A4, Long-chain fatty acid transport protein 4 (Q4R3Y4; physiological direction left-to-right; by similarity)
- Pongo abelii (Sumatran orangutan) (Pongo pygmaeus abelii): SLC27A4, Long-chain fatty acid transport protein 4 (Q5RDY4; physiological direction left-to-right; by similarity)

Literature: PMID:11980911
